Kinetic measurements of one enzymatic reaction
Bacillus subtilis: enzyme, chaA (O34840). Source: Characterization of Bacillus subtilis YfkE (ChaA): a calcium-specific Ca2+/H+ antiporter of the CaCA family (PMID 19543710).
  - forward direction

Reaction: H+ + Ca2+ <-> H+ + Ca2+ (SABIO-RK)